Automatic matches of the figure's words to Homo sapiens gene names (unchecked): CRP, PTS, SERPINA2

Caption: At least three extracellular and intracellular signaling molecules must be present to allow natural transformation to occur in V. cholerae. 1) Chitin degradation products such as chitin oligomers, which lead to the induction of the sRNA TfoR and the main regulator of transformation TfoX (chitin pathway shown in brown). 2) The secondary messenger cAMP, which has to accumulate within cells (CCR pathway shown in blue). 3) Extracellular autoinducers, with an emphasis on the stronger autoinducer CAI-1, which feed into the quorum-sensing circuit (shown in green). Whereas chitin- and TfoX-dependent induction and the requirement for cAMP and CRP are universal for all, so far investigated, competence genes, the QS-dependent circuit regulates only a subset of those, such as comEA and comEC. Therefore, QS acts as a switch in gene expression and is responsible for the final fate of the surrounding DNA (boxed areas). At a low cell density (LCD), the DNA (shown in purple) is degraded by the nuclease Dns. As a consequence, the cells are non-transformable. At a high cell density (HCD) and, therefore, high abundance of the autoinducer CAI-1, the nuclease gene dns is transcriptionally repressed, whereas comEA and comEC are activated. ComEA as well as ComEC then contribute to the DNA uptake process, probably due to their ability to shuffle the DNA through the periplasmic space and the inner membrane, respectively.
Paper: The Regulatory Network of Natural Competence and Transformation of Vibrio cholerae . Mirella Lo Scrudato, et al. PLoS Genet. 2012 Jun;8(6):e1002778. PMC3380833, F7
Pathway figure: The Regulatory Network of Natural Competence and Transformation of Vibrio cholerae
